Clotrimazole
organism not stated, Comparative Toxicogenomics Database, MeSH D003022

Clotrimazole results in decreased activity of protein:
- CYP17A1, CYP19A1 (PMID 31330226)
- TRPM2 (PMID 18204483)

Clotrimazole results in increased activity of protein:
- NR1I2 (PMID 11836020)

Interactions in context:
- [Clotrimazole results in decreased activity of CYP19A1 protein] which results in decreased chemical synthesis of Estrone (PMID 31330226)

Effects on cell and tissue processes:
- Clotrimazole results in decreased cell population proliferation, in Cell Line (PMID 7585119)
- Clotrimazole results in decreased cell population proliferation, in Cell Line, Tumor (PMID 7585119)
- Clotrimazole results in decreased monoatomic ion transport, in Cell Membrane (PMID 7585119)
- Clotrimazole results in decreased monoatomic ion transport, in Cells (PMID 10223459)
- [Clotrimazole results in decreased activity of CYP17A1 protein] which results in increased negative regulation of lyase activity, in Cell-Free System (PMID 31330226)
- [[Clotrimazole results in decreased activity of CYP17A1 protein] which results in increased negative regulation of lyase activity] which results in decreased chemical synthesis of Androstenedione, in Cell-Free System (PMID 31330226)
- [Clotrimazole results in decreased activity of CYP17A1 protein] which results in increased negative regulation of oxidoreductase activity, in Cell-Free System (PMID 31330226)
- [[Clotrimazole results in decreased activity of CYP17A1 protein] which results in increased negative regulation of oxidoreductase activity] which results in decreased chemical synthesis of 17-alpha-Hydroxyprogesterone, in Cell-Free System (PMID 31330226)
